microRNA: dre-miR-155
Species: Danio rerio
Database: miRTarBase
Content: experimentally tested microRNA to target interactions; genes are those of the organism named

Repressed targets with strong evidence (1):
- cyb561d2 (cytochrome b561 family, member D2): Luciferase reporter assay, qRT-PCR, Western blot; PMID 25532856
